collagen type X alpha
KEGG ortholog K19479
Symbol: COL10A

Pathways:
- Protein digestion and absorption (map04974)

Diseases:
- Metaphyseal dysplasias (H00479)

Genes in model organisms:
- Homo sapiens (human): COL10A1
- Mus musculus (house mouse): Col10a1
- Rattus norvegicus (rat): Col10a1
- Danio rerio (zebrafish): col10a1b, col10a1a

Cross-references:
- GO: 0030020

References:
- Gu J et al. Identification and characterization of the novel Col10a1 regulatory mechanism during chondrocyte hypertrophic differentiation. Cell Death Dis 5:e1469 (2014) PMID:25321476
